Organism: Ralstonia pickettii (strain 12J)

Sub-pathway: CO(2) and NH(3) from urea (urease route)
Step 1 of 1: Urease subunit gamma, gene ureA (Rpic_2187), UniProt B2U7N4, EC 3.5.1.5
  urea + 2 H2O + H(+) = hydrogencarbonate + 2 NH4(+) [RHEA:20557]
  Location: Cytoplasm
  Evidence for the pathway: by sequence model
Step 1 of 1: Urease subunit beta, gene ureB (Rpic_2185), UniProt B2U7N2, EC 3.5.1.5
  urea + 2 H2O + H(+) = hydrogencarbonate + 2 NH4(+) [RHEA:20557]
  Location: Cytoplasm
  Evidence for the pathway: by sequence model

Pathway: urea degradation (nitrogen metabolism) in Ralstonia pickettii (strain 12J).
